sterol:steryl ester interconversion (yeast) (MetaCyc pathway)

4 reactions in ModelSEED biochemistry, ordered through shared intermediates.

1. Ergosterol + cis-octadec-9-enoyl-coa <=> CoA + 22E-ergosta-5,7,22-trien-3beta-yl (9Z)-octadec-9-enoate
  ergosterol O-acyltransferase, rxn40649; EC 2.3.1.26; dG'0 0.2 +/- 0.6 kcal/mol (eQuilibrator)
2. H2O + 22E-ergosta-5,7,22-trien-3beta-yl (9Z)-octadec-9-enoate => H+ + Oleate + Ergosterol
  ergosterol esterase, rxn47572; dG'0 -7.2 +/- 0.6 kcal/mol (eQuilibrator)
3. H2O + lanosta-8,24-dien-3beta-yl (9Z)-octadec-9-enoate => H+ + Oleate + Lanosterol
  lanosterol esterase, rxn42974; EC 3.1.1.13; dG'0 -7.2 +/- 0.6 kcal/mol (eQuilibrator)
4. Lanosterol + cis-octadec-9-enoyl-coa <=> CoA + lanosta-8,24-dien-3beta-yl (9Z)-octadec-9-enoate
  lanosterol O-acyltransferase, rxn48153; dG'0 0.2 +/- 0.6 kcal/mol (eQuilibrator)

Classes: Sterol Biosynthesis; Metabolic Clusters; Fatty Acid and Lipid Biosynthesis